SynGO synapse annotation of Actb
Organism: Mus musculus
Type: Gene Ontology causal activity model
Rationale: Whole cell patch recordings of P7-P10 calyxes at 22-24 oC were given a 20 ms depolarization from -80 mV to +10 mV. The initial rate of decay of the capacitance change was significantly slower (~33% of control) in the Actin, beta KO suggesting a slower rate of endocytosis following vesicle fusion (Fig 2. A-C). Similar results were observed when the stimulus was changed to a 20 action potential equivalent stimulus (Fig. 2 D-F), performed at 34-37 oC (Fig. 2 G) and in older mice (P13-P14) (Fig. 2 H). Hippocampal neurons were cultured from the Actb LoxP/LoxP mice transfected with Synaptophysin-pHluorin2X (SypH) with or without a Cre containing plasmid (Fig. 6 A and D). SypH can be used to study vesicle recycling as it is non-fluorescent in relatively low pH environment of vesicles but is fluorescent in the higher pH extracellular environment. Upon stimulation the decay of fluorescence was significantly slower than the control (Fig. 6 E-G). This fluorescence was quenchable by a low pH solution applied externally indicating it was not a deficit in vesicle reacidification, but instead suggesting that the vesicles had not been endocytosed (Fig. 6H). This effect was rescued by transfecting Actb in the KO cultures (Fig 7 A,B) but was not rescued by a version of Actb that could not polymerize (Fig 7 E,F). Taken together this data suggests that Actin, beta is important for endocytosis. .. Experimental description: Krox20 Cre/+;Actb LoxP/LoxP mice were created, which knocked out Actin, Beta in the Calyx of Held. 200 uM parasaggital brain stem slices were cut for capacitance recordings. Actb LoxP/LoxP were used as controls. Mouse hippocampal cultures were prepared using Actb LoxP/LoxP mice. Mice were transfected with a Cre-mCherry plasmid to create knockout. 8/6/2017 The species of the over-expression construct (Fig.7) is not relevant for species selection since serving as control for specificity of loss of native mouse protein.
Gene products: Actb

Annotated activities:
1. activity of Actb [PMID 27840001]
   part of: regulation of synaptic vesicle endocytosis (occurs in hippocampal formation) [PMID 27840001]

2. activity of Actb [PMID 27840001]
   part of: regulation of synaptic vesicle endocytosis (occurs in calyx of Held) [PMID 27840001]

3. activity of Actb [PMID 27840001]
   part of: regulation of synaptic vesicle endocytosis (occurs in Schaffer collateral - CA1 synapse) [PMID 27840001]